Level of organisation: Cellular
Cell type: testosterone secreting cell
Component: process testosterone biosynthetic process (GO:0061370), object testosterone (CHEBI:17347), action decreased
Upstream events: Reduction, Cholesterol transport in mitochondria; Increased apoptosis, decreased fetal/adult Leydig Cells; Repressed expression of steroidogenic enzymes
Downstream events: Decrease, circulating testosterone levels
Taxa (evidence): rat (high), human (high), mice (low)

Name: Reduction, Testosterone synthesis in Leydig cells
Key event 413, AOP-Wiki

Part of:
- PPARα activation in utero leading to impaired fertility in males (AOP 18, as key event)
- PPARα activation leading to impaired fertility in adult male rodents (AOP 51, as key event)
- Glucocorticoid Receptor (GR) Mediated Adult Leydig Cell Dysfunction Leading to Decreased Male Fertility (AOP 64, as key event)

How it works:
Biological state
Testosterone is a steroid hormone from the androgen group and is found in humans and other vertebrates.
Biological compartments
In humans and other mammals, testosterone is secreted primarily by the testicles of males and, to a lesser extent, the ovaries of females and other steroidogenic tissues (e.g., brain, adipose). It either acts locally /or is transported to other tissues via blood circulation. Testosterone synthesis takes place within the mitochondria of Leydig cells, the testosterone-producing cells of the testis. It is produced upon stimulation of these cells by Luteinizing hormone (LH) that is secreted in pulses into the peripheral circulation by the pituitary gland in response to Gonadotropin-releasing hormone (GnRH) from the hypothalamus. Testosterone and its aromatized product, estradiol, feed back to the hypothalamus and pituitary gland to suppress transiently LH and thus testosterone production. In response to reduced testosterone levels, GnRH and LH are produced. This negative feedback cycle results in pulsatile secretion of LH followed by pulsatile production of testosterone (Ellis, Desjardins, and Fraser 1983), (Chandrashekar and Bartke 1998).
General role in biology
Testosterone is the principal male sex hormone and an anabolic steroid. Male sexual differentiation depends on testosterone (T), dihydrotestosterone (DHT), and the expression of androgen receptors by target cells (Manson and Carr 2003). During the development secretion of androgens by Leydig cells is essential for masculinization of the foetus (Nef 2000).
The foetal Leydig cells develop in utero. These cells become competent to produce testosterone in rat by gestational day (GD) 15.5, with increasing production thereafter. Peak steroidogenic activity is reached just prior to birth, on GD19 (Chen, Ge, and Zirkin 2009). Testosterone secreted by foetal Leydig cells is required for the differentiation of the male urogenital system late in gestation (Huhtaniemi and Pelliniemi 1992). Foetal Leydig cells also play a role in the scrotal descent of the testis through their synthesis of insulin-like growth factor 3 (Insl3), for review see (Nef 2000).
In humans, the first morphological sign of testicular differentiation is the formation of testicular cords, which can be seen between 6 and 7 weeks of gestation. Steroid-secreting Leydig cells can be seen in the testis at 8 weeks of gestation. At this period, the concentration of androgens in the testicular tissue and blood starts to rise, peaking at 14-16 weeks of gestation. This increase comes with an increase in the number of Leydig cells for review see (Rouiller-Fabre et al. 2009).
Adult Leydig cells, which are distinct from the foetal Leydig cells, form during puberty and supply the testosterone required for the onset of spermatogenesis, among other functions. Distinct stages of adult Leydig cell development have been identified and characterized. The stem Leydig cells are undifferentiated cells that are capable of indefinite self-renewal but also of differentiation to steroidogenic cells. These cells give rise to progenitor Leydig cells, which proliferate, continue to differentiate, and give rise to the immature Leydig cells. Immature Leydig cells synthesize high levels of testosterone metabolites and develop into terminally differentiated adult Leydig cells, which produce high levels of testosterone. With aging, both serum and testicular testosterone concentrations progressively decline, for review see (Nef 2000).
Androgens play a crucial role in the development and maintenance of male reproductive and sexual functions.
Low levels of circulating androgens can cause disturbances in male sexual development, resulting in congenital
abnormalities of the male reproductive tract. Later in life, this may cause reduced fertility, sexual dysfunction,
decreased muscle formation and bone mineralisation, disturbances of fat metabolism, and cognitive
dysfunction. Testosterone levels decrease as a process of ageing: signs and symptoms caused by this decline
can be considered a normal part of ageing.

How it is measured or detected:
OECD TG 456 [1] is the validated test guideline for an in vitro screen for chemical effects on steroidogenesis, specifically the production of 17ß-estradiol (E2) and testosterone (T).
The testosterone syntheis can be measured in vitro cultured Leydig cells. The methods for culturing Leydig cells can be found in the Database Service on Alternative Methods to animal experimentation (DB-ALM):
Leydig Cell-enriched Cultures [2],
Testicular Organ and Tissue Culture Systems [3].
Testosterone synthesis in vitro cultured cells can be measured indirectly by testosterone radioimmunoassay or analytical methods such as LC-MS.

Taxonomic applicability:
Key enzymes needed for testosterone production first appear in the common ancestor of amphioxus and vertebrates (Baker 2011). Consequently, this key event is applicable to most vertebrates, including humans.

References:
Chandrashekar, V, and A Bartke. 1998. “The Role of Growth Hormone in the Control of Gonadotropin Secretion in Adult Male Rats.” Endocrinology 139 (3) (March): 1067–74. doi:10.1210/endo.139.3.5816.
Ellis, G B, C Desjardins, and H M Fraser. 1983. “Control of Pulsatile LH Release in Male Rats.” Neuroendocrinology 37 (3) (September): 177–83.
Huhtaniemi, I, and L J Pelliniemi. 1992. “Fetal Leydig Cells: Cellular Origin, Morphology, Life Span, and Special Functional Features.” Proceedings of the Society for Experimental Biology and Medicine. Society for Experimental Biology and Medicine (New York, N.Y.) 201 (2) (November): 125–40.
Manson, Jeanne M, and Michael C Carr. 2003. “Molecular Epidemiology of Hypospadias: Review of Genetic and Environmental Risk Factors.” Birth Defects Research. Part A, Clinical and Molecular Teratology 67 (10) (October): 825–36. doi:10.1002/bdra.10084.
Nef, S. 2000. “Hormones in Male Sexual Development.” Genes & Development 14 (24) (December 15): 3075–3086. doi:10.1101/gad.843800.
Rouiller-Fabre, Virginie, Vincent Muczynski, Romain Lambrot, Charlotte Lécureuil, Hervé Coffigny, Catherine Pairault, Delphine Moison, et al. 2009. “Ontogenesis of Testicular Function in Humans.” Folia Histochemica et Cytobiologica / Polish Academy of Sciences, Polish Histochemical and Cytochemical Society 47 (5) (January): S19–24. doi:10.2478/v10042-009-0065-4.